# stage III sporulation protein AE
KEGG ortholog K06394
Symbol: spoIIIAE

## Functional classification
  KEGG Orthology (KO) > Not Included in Pathway or Brite > Unclassified: signaling and cellular processes > Cell growth

## Genes in model organisms
  Bacillus subtilis subsp. subtilis 168: spoIIIAE

## References
  Serrano M et al. Processing of a membrane protein required for cell-to-cell signaling during endospore formation in Bacillus subtilis. J Bacteriol 190:7786-96 (2008) PMID:18820020
